Streptococcal Hyaluronic Acid Capsule (SEED subsystem)

Functional roles, each with the reactions it catalyses.

UDP-glucose dehydrogenase (EC 1.1.1.22)
  rxn00211: H2O + 2 NAD + UDP-glucose <=> 2 NADH + 3 H+ + UDPglucuronate
UTP--glucose-1-phosphate uridylyltransferase (EC 2.7.7.9)
  rxn00213: UTP + H+ + Glucose-1-phosphate <=> PPi + UDP-glucose

Class: Cell Wall and Capsule > Capsular and extracellular polysacchrides